Cleavage involved in rRNA processing enabled by rcl1 Drer
GO-CAM causal activity model. Organism: Danio rerio.

Activities:
1. activity of rcl1 [mutant phenotype: PMID 34019640]
   is causally upstream of or within step 2 (rRNA processing) [mutant phenotype: PMID 34019640]
2. rRNA processing
3. activity of rcl1 [mutant phenotype: PMID 34019640]
   is causally upstream of or within liver development [mutant phenotype: PMID 34019640]
4. activity of rcl1 [mutant phenotype: PMID 34019640]
   is causally upstream of or within pancreas development [mutant phenotype: PMID 34019640]
Other statements:
- liver development
- molecular_function
- rcl1

Gene products: rcl1